Possible Homo sapiens genes, matched automatically to the figure's text: SNAI1, KLK3, KLKB1, NKX3-1, TGFB1, STAT3, BCL2, FLVCR1, ITK, SLC22A3, ATP8A2

Caption: Metformin exerts anti-prostate cancer effects by modulating the AR signalling pathway
Paper: Metformin in prostate cancer: a context-dependent antitumour strategy driven by metabolic vulnerability and signalling network. Lingling Yan, et al. Discov Oncol. 2026 Dec;17(NA). PMC13253901, F2
Pathway figure: Metformin in prostate cancer: a context-dependent antitumour strategy driven by metabolic vulnerability and signalling network
